Kdsr, 3-ketodihydrosphingosine reductase (Rattus norvegicus)

Lipid-related gene in the LIPID MAPS Proteome Database (LMP013424). Gene ID 360833. UniProt D3Z9P1.

Synonyms: Fvt1;
Alternate names: 3-ketodihydrosphingosine reductase; follicular lymphoma variant translocation 1;
Map Location: 13p13
Similarity: Belongs to the short-chain dehydrogenases/reductases (SDR) family
KEGG pathways: Ceramide biosynthesis; Metabolic pathways; Sphingolipid metabolism; Sphingosine biosynthesis
Reactome pathways: Metabolism; Metabolism of lipids and lipoproteins; Sphingolipid de novo biosynthesis; Sphingolipid metabolism
GO function: 3-dehydrosphinganine reductase activity (IEA)
GO process: 3-keto-sphinganine metabolic process (IEA); sphingolipid biosynthetic process (IEA)
GO component: endoplasmic reticulum (IEA); membrane (IEA)
Domains: Glucose/ribitol dehydrogenase; NAD(P)-binding domain; Short-chain dehydrogenase/reductase SDR; Short-chain dehydrogenase/reductase, conserved site